Organism: Escherichia coli O6:H1 (strain CFT073 / ATCC 700928 / UPEC)

Sub-pathway: UDP-alpha-D-glucuronate from UDP-alpha-D-glucose
Step 1 of 1: UDP-glucose 6-dehydrogenase, gene ugd (c2555), UniProt Q8FG45, EC 1.1.1.22
  UDP-alpha-D-glucose + 2 NAD(+) + H2O = UDP-alpha-D-glucuronate + 2 NADH + 3 H(+) [RHEA:23596]

Pathway: UDP-alpha-D-glucuronate biosynthesis (nucleotide-sugar biosynthesis) in Escherichia coli O6:H1 (strain CFT073 / ATCC 700928 / UPEC).
